LDB16, Ldb16p (Saccharomyces cerevisiae S288c)

Lipid-related gene in the LIPID MAPS Proteome Database (LMP007208). Gene ID 850351. UniProt P25587.

Synonyms: -
Alternate names: Ldb16p
Function: May be involved in protein-linked oligosaccharide phosphorylation since the deletion reduces the negative charge of the cell surface. {ECO:0000269 PubMed:15993632}.
Subcellular Location: Membrane {ECO:0000269 PubMed:14562095}; Multi-pass membrane protein {ECO:0000269 PubMed:14562095}. Lipid droplet {ECO:0000269 PubMed:14562095}.
GO component: integral component of membrane (IEA); lipid particle (IEA)